glycylglycyl-L-isoleucine (cpd38995) in ModelSEED biochemistry

formula C10H19N3O4, charge 0; SMILES CC[C@H](C)[C@H](NC(=O)CNC(=O)C[NH3+])C(=O)[O-]; InChIKey XMPXVJIDADUOQB-RCOVLWMOSA-N

Synonyms: (2S,3S)-2-{[N-(azaniumylacetyl)glycyl]amino}-3-methylpentanoate; GGI zwitterion; Gly-Gly-L-Ile zwitterion; glycylglycyl-L-isoleucine zwitterion; glycylglycylisoleucine zwitterion

ChEBI 155850

Formed in:
- H+ [outside] + glycylglycyl-L-isoleucine [outside] <=> H+ [inside] + glycylglycyl-L-isoleucine [inside] (rxn55684)